CUL4A+DDB1+ERCC6+ERCC8+POLR2A+POLR2B+POLR2C+POLR2D+POLR2E+POLR2F+POLR2G+POLR2H+POLR2I+POLR2J+POLR2J2+POLR2J3+POLR2K+POLR2L+POLR2M+RBX1+UVSSA
Organism: Homo sapiens
Identifier: complex of O15514_P19387_P19388_P24928_P30876_P36954_P52434_P52435_P53803_P61218_P62487_P62875_P62877_Q03468_Q13216_Q13619_Q16531_Q2YD98_Q6EEV4_Q9GZM3_Q9H1A7

Regulation collected from pathway and interaction resources:
1. Signalling regulators without a cited paper, each activates CUL4A+DDB1+ERCC6+ERCC8+POLR2A+POLR2B+POLR2C+POLR2D+POLR2E+POLR2F+POLR2G+POLR2H+POLR2I+POLR2J+POLR2J2+POLR2J3+POLR2K+POLR2L+POLR2M+RBX1+UVSSA: CUL4A+DDB1+ERCC6+ERCC8+RBX1 [KEGG-MEDICUS]

Intercellular roles and location: intracellular